Organism: Homo sapiens
Source: CollecTRI2
Regulator class: candidate transcription cofactor
Content: signed links from curated resources and from text mining of abstracts (ExTRI2); counts in brackets are statements of an increase or a decrease

Activated targets (10):
- CAPN2 (calpain 2): ExTRI2; PMID 37173390
- CXCL8 (C-X-C motif chemokine ligand 8): ExTRI2 (2 up, 0 down); PMID 23934279
- ERBB2 (erb-b2 receptor tyrosine kinase 2): ExTRI2; PMID 35588577
- GLI1 (GLI family zinc finger 1): ExTRI2; PMID 26085085
- HIF1A (hypoxia inducible factor 1 subunit alpha): ExTRI2; PMID 30045750
- MALAT1 (metastasis associated lung adenocarcinoma transcript 1): ExTRI2; PMID 34660566
- MSX1 (msh homeobox 1): ExTRI2; PMID 34995814
- PTEN (phosphatase and tensin homolog): ExTRI2; PMID 23833298
- PXN (paxillin): ExTRI2; PMID 37173390
- SERPINE1 (serpin family E member 1): ExTRI2; PMID 25934513

Repressed targets (7):
- AKT1 (AKT serine/threonine kinase 1): ExTRI2; PMID 28476804
- CD276 (CD276 molecule): ExTRI2; PMID 34650978
- MIR1295A (microRNA 1295a): ExTRI2; PMID 34660566
- NUSAP1 (nucleolar and spindle associated protein 1): ExTRI2; PMID 33054506
- RUNX2 (RUNX family transcription factor 2): ExTRI2; PMID 35922041
- TP53 (tumor protein p53): ExTRI2 (0 up, 4 down); PMID 34660566, 22284678, 36792961
- ZHX2 (zinc fingers and homeoboxes 2): ExTRI2; PMID 25043849

Targets with no sign in the literature, given a positive sign by the database's default rules (6):
- GTF2I (general transcription factor IIi): ExTRI2; PMID 34650978
- PSPC1 (paraspeckle component 1): ExTRI2; PMID 34650978
- RBM25 (RNA binding motif protein 25): ExTRI2; PMID 34650978
- SMAD2 (SMAD family member 2): ExTRI2; PMID 33548622
- YAP1 (Yes1 associated transcriptional regulator): ExTRI2; PMID 35246520
- ZNF467 (zinc finger protein 467): ExTRI2; PMID 17848547

Regulator: IPO7 (importin 7)
